Circadian Rhythm Signaling pathway
Comparison of In Vivo Gene Expression Profiling of RPE/Choroid following Intravitreal Injection of Dexamethasone and Triamcinolone Acetonide. Zeljka Smit-McBride, et al. J Ophthalmol. 2016;2016:9856736. PMC4939337, Figure 3

Circadian Rhythm Signaling pathway. The Entrez gene names and their symbols represented in this network: Akt; Arntl-Clock; arginine vasopressin (AVP); Aryl hydrocarbon receptor nuclear translocator-like (BMAL1); cholinergic receptor, nicotinic, alpha 1 (muscle) (CHRNA1); CK1ε/CK1δ; clock circadian regulator (CLOCK); CREB; CRY; Cry-Period; glutamate receptor, ionotropic, kainate 1 (GRIK1); GRIN; glutamate receptor, metabotropic 7 (GRM7); glutamate receptor, metabotropic 8 (GRM8); adenylate cyclase activating polypeptide 1 (pituitary) receptor type I (PAC1); adenylate cyclase activating polypeptide 1 (pituitary) (PACAP); period circadian clock 1 (PER1); period circadian clock 2 (PER2); period circadian clock 3 (PER3); period circadian clock, group (PERIOD); prokineticin receptor 1 (PROKR1); nuclear receptor subfamily 1, group D, member 1 (Rev-Erbα); synaptosomal-associated protein, 25 kDa (SNAP25); ubiquitin C (UBC); vasoactive intestinal peptide (VIP); vasoactive intestinal peptide receptor 2 (VIPR).

Candidate Homo sapiens genes, from OCR of the figure and alias matching: VIP, SNAP25, CLOCK, AVP, PER2, PER3
